iCW773R: Exchange and demand reactions
Organism: Corynebacterium glutamicum ATCC 13032
163 reactions.

Boundary reactions, extracellular space, leaves the system: meso-2,6-Diaminoheptanedioate; 3'-AMP; 3'-cmp; 3'-GMP; 3'-UMP; 4-Aminobutanoate; Acetate; Acetaldehyde; N-Acetyl-D-glucosamine; N-Acetyl-D-glucosamine 1-phosphate; N-Acetyl-D-mannosamine; O-Acetyl-L-serine; Adenine; Adenosine; 2-Oxoglutarate; L-Alanine; D-Alanyl-D-alanine; beta-Alanine; D-Alanine; AMP; L-Arginine; L-Asparagine; L-Aspartate; Cys-Gly; Citrate; CMP; Cu+; Hydrogen cyanide; L-Cysteine; Cytidine; Deoxyadenosine; dAMP; dCMP; Deoxycytidine; dGMP; Deoxyguanosine; Dihydroxyacetone; dIMP; Deoxyinosine; Dimethyl sulfide; Dimethyl sulfoxide; dTMP; dUMP; Deoxyuridine; Ethanolamine; Ethanol; D-Fructose 6-phosphate; Formate; D-Fructose; D-Fructuronate; Fumarate; D-Glucose 1-phosphate; sn-Glycero-3-phosphoethanolamine; Glycerophosphoglycerol; sn-Glycero-3-phospho-1-inositol; Glycerophosphoserine; D-Glucose 6-phosphate; alpha-D-Galactose 1-phosphate; D-Glucosamine; D-Glucosamine 6-phosphate; D-Gluconate; D-Glucuronate; D-Glucuronate 1-phosphate; L-Glutamine; L-Glutamate; Glycine; D-Glyceraldehyde; Glycerol; (R)-Glycerate; Glycerol 3-phosphate; GMP; Guanosine; Reduced glutathione; Guanine; H+; H2; Hydrogen sulfide; L-Histidine; L-Homoserine; Hypoxanthine; L-Isoleucine; IMP; Indole; Myo-Inositol; Inosine; D-Lactate; L-Lactate; L-Leucine; L-Lysine; L-Malate; Maltose; D-Mannose; D-Mannose 6-phosphate; L-Methionine; D-Mannitol; Nitrous oxide; Nicotinate; NMN; Nitric oxide; Nitrite; Nitrate; Superoxide anion; Ornithine; Orotate; L-Phenylalanine; Protoheme; (R)-Pantothenate; Propionate (n-C3:0); Phosphonate; L-Proline; L-Prolinylglycine; Pyridoxal; Pyruvate; D-Ribose; D-Sorbitol; L-Serine; Shikimate; Sulfite; Succinate; Sucrose; Thiocyanate; L-Threonine; Thymidine; trimethylamine; Trimethylamine N-oxide; Trehalose; L-Tryptophan; Thiosulfate; L-Tyrosine; UDP-N-acetyl-D-glucosamine; UDPglucose; UDPgalactose; UDP-D-glucuronate; UMP; Uracil; Urea; Uridine; L-Valine; Xanthine; Xanthosine 5'-phosphate; Xanthosine; D-Xylose.
Boundary reactions, extracellular space, both ways: Calcium; CO2; Co2+; Cu2+; D-Glucose; H2O; potassium; magnesium; Mn2+; Sodium; Ammonium; nickel; O2; Phosphate; Sulfate; Zinc; Biotin; Chloride.
Boundary reactions, extracellular space, enters the system: Fe2+; Fe3+.
Boundary reactions, cytosol, leaves the system: Biomass: total.